Reaction class: C8x-C8y:*-C1y:C8x+C8y-C8x+C8y; N1a-N1x:*-C1y:C1b-C1x
KEGG reaction class RC01071 (atom-type changes at the reaction centre, the different atoms and the matched atoms)

[Substrate-product pairs]
(S)-Norlaudanosoline / Dopamine
Dopamine / (S)-Norcoclaurine
Dopamine / Deacetylisoipecoside
Dopamine / Deacetylipecoside
Dopamine / 7'-O-Demethylcephaeline

[Reactions]
3,4-Dihydroxyphenylacetaldehyde + Dopamine <=> (S)-Norlaudanosoline + H2O (R04084)
4-Hydroxyphenylacetaldehyde + Dopamine <=> (S)-Norcoclaurine + H2O (R04305)
Dopamine + Secologanin <=> Deacetylipecoside + H2O (R05749)
Dopamine + Secologanin <=> Deacetylisoipecoside + H2O (R05750)
Protoemetine + Dopamine <=> 7'-O-Demethylcephaeline + H2O (R11684)

[Pathways]
Isoquinoline alkaloid biosynthesis (rn00950)
Metabolic pathways (rn01100)
Biosynthesis of secondary metabolites (rn01110)

[Orthologs]
(S)-norcoclaurine synthase [EC:3.5.99.14] (K13382)
